# DHX8
Organism: Homo sapiens
Identifier: Q14562
Protein name: ATP-dependent RNA helicase DHX8

Regulation collected from pathway and interaction resources:
ATM (Serine-protein kinase ATM) acts on DHX8 [SPIKE; PMID 20068231]
ATR (Serine/threonine-protein kinase ATR) acts on DHX8 [SPIKE; PMID 20068231]
PRKDC (DNA-dependent protein kinase catalytic subunit) acts on DHX8 [SPIKE; PMID 20068231]
Binding partners, no direction known: DHX8 [HINT, Lit-BM-17; PMID 31409651, 22365833]; ISY1 [HINT, IntAct, Lit-BM-17; PMID 33961781, 22365833, 26186194]; NKAP [HINT, IntAct, Lit-BM-17; PMID 33961781, 36867703, 22365833]; SRPK1 [HINT, InnateDB, IntAct; PMID 23602568, 33961781]; SRPK2 [HINT, InnateDB; PMID 23602568, 33961781]

Intercellular roles and location: intracellular